Reaction: diphosphate + H(+) + anserine + AMP = beta-alanine + ATP + N(pros)-methyl-L-histidine
Mass and charge balanced.

The same reaction in each source database:
- ModelSEED: ATP + beta-Alanine + 1-Methylhistidine = PPi + AMP + 2 H+ + Anserine

Names: N(pai)-methyl-L-histidine:beta-alanine ligase (AMP-forming); N(pai)-Methyl-L-histidine:beta-alanine ligase (AMP-forming); R03286; carnosine synthase
EC numbers: 6.3.2.11 (carnosine synthase)
Source identifiers: ModelSEED rxn02352
MetaNetX MNXR141986
